Pathway figure: Maternal and Adult Interleukin-17A Exposure and Autism Spectrum Disorder
Paper: Maternal and Adult Interleukin-17A Exposure and Autism Spectrum Disorder. Masashi Fujitani, et al. Front Psychiatry. 2022;13:836181. PMC8861354, F2

Caption: Functions of IL-17A in the embryonic and adult brains. (A) MIA induces the production of IL-17A (IL-17A/A indicates the homodimer) in Th17 cells of the maternal intestine and placenta. IL-17A crosses the blood-placental barrier and affects embryonic brain development. (B) IL-17A is produced by γδT cells in the cranial meninges and regulates the mPFC, which controls emotion, and HPF, which regulates memory formation. This pathway may be activated in the Alzheimer's disease model. Direct injection of IL-17A into the S1DZ restores the ASD phenotypes of repetitive behavior or sociability. IL-17A also controls the gut microbiota, and its disruption causes autoimmunity. IL17A is involved in the destruction of the BBB in several neurological disorders. Intravenous injection of IL-17A affects the hypothalamus and alters systemic blood pressure. IL, interleukin; MIA, maternal immune activation; Th17, T helper 17; mPFC; medial prefrontal cortex; HPF, hippocampal formation; S1DZ, primary somatosensory cortex dysgranular zone; ASD, autism spectrum disorder; BBB, blood-brain barrier; HYP, hypothalamus; BP, blood pressure; EAE, experimental allergic encephalomyelitis; Tc17, IL-17-producing CD8+ T cells; NKT, natural killer T cells; NK; natural killer cells; ILC3, type 3 innate lymphoid cells; AMY, amygdala; TeA, temporal association area.
